Pathway figure: Cellular metabolic stress: Considering how cells respond to nutrient excess
Paper: Cellular metabolic stress: Considering how cells respond to nutrient excess. Kathryn E. Wellen, et al. Mol Cell. ;40(2):323-332. PMC3190402, F3

Caption: Production of acetyl-CoA for acetylation is regulated by ATP-citrate lyase (ACL), in a manner dependent on the availability of mitochondria-derived citrate. Both N-linked glycosylation and O-GlcNAcylation of proteins relies on production of UDP-GlcNAc by the hexosamine biosynthetic pathway.
